Pathway: glycerol degradation via glycerol kinase pathway
Organism: Bacillus anthracis (strain A0248)

Class: Polyol metabolism

Sub-pathway: sn-glycerol 3-phosphate from glycerol
Step 1 of 1: Glycerol kinase, gene glpK (BAA_1120), UniProt C3P2T3, EC 2.7.1.30
  glycerol + ATP = sn-glycerol 3-phosphate + ADP + H(+) [RHEA:21644]
  Regulation: Activated by phosphorylation and inhibited by fructose 1,6-bisphosphate (FBP).
  Evidence for the pathway: by sequence model
